Organism: Homo sapiens
Type: transporter
Location: Cell membrane; Multi-pass membrane protein; Basolateral cell membrane
General function: Involved in transmembrane transport
Specific function: Sodium-independent transporter that mediates the update of aromatic acid. Can function as a net efflux pathway for aromatic amino acids in the basosolateral epithelial cells
Domains: MFS_1 (PF07690)

## Associated metabolites
Sodium; L-Histidine (PMID 11278508, 11827462); Pyruvic acid (PMID 11278508, 11827462); L-Phenylalanine (PMID 11827462, 11278508); L-Aspartic acid (PMID 11278508); L-Glutamine (PMID 11278508); L-Serine (PMID 11278508); L-Methionine (PMID 11278508); L-Tyrosine (PMID 11827462, 11278508); L-Cystine (PMID 11278508); L-Glutamic acid (PMID 11278508, 11827462); Glycine (PMID 11278508, 11827462); L-Tryptophan (PMID 11827462, 11278508); L-Cysteine (PMID 11278508); L-Threonine (PMID 11278508); L-Alanine (PMID 11278508); L-Valine (PMID 11278508); L-Isoleucine (PMID 11278508); L-Proline (PMID 11278508); L-Dopa (PMID 11278508); beta-Alanine (PMID 11827462); Droxidopa (PMID 11278508)

## Gene Ontology
Process: establishment of localization; transmembrane transport; transport

## References
PMID 14574404, PMID 14702039, PMID 15489334, PMID 19413330, PMID 11827462

Protein: Monocarboxylate transporter 10 (gene SLC16A10, UniProt Q8TF71, HMDBP05340, locus 6q21-q22); also called Aromatic amino acid transporter 1, MCT 10, Solute carrier family 16 member 10, T-type amino acid transporter 1